# (Z)-3-hexen-1-ol acetyltransferase
KEGG ortholog K18858
Symbol: CHAT
EC: 2.3.1.195

Reactions catalysed:
* Acetyl-CoA + 3-Hexenol <=> (3Z)-Hex-3-en-1-yl acetate + CoA (R09631)

Pathways:
* alpha-Linolenic acid metabolism (map00592)
* Biosynthesis of secondary metabolites (map01110)

Functional classification:
* Enzymes > 2. Transferases > 2.3  Acyltransferases > 2.3.1  Transferring groups other than aminoacyl groups > 2.3.1.195  (Z)-3-hexen-1-ol acetyltransferase

Genes in model organisms:
* Arabidopsis thaliana (thale cress): CHAT

Cross-references:
* RN: R09631
* GO: 0010327

References:
* D'Auria JC et al. Characterization of a BAHD acyltransferase responsible for producing the green leaf volatile (Z)-3-hexen-1-yl acetate in Arabidopsis thaliana. Plant J 49:194-207 (2007) doi:10.1111/j.1365-313X.2006.02946.x
